Bbx (MGI:MGI:1917758)
Organism: Mus musculus
Type: Gene Ontology causal activity model

Annotated activities:
- Bbx acts causally upstream of or within bone development [mutant phenotype: PMID 22876197]